Organism: Homo sapiens
Source: CORUM
Cell line: HEK293 cells
Purification: coimmunoprecipitation
Reference: PMID 30521377

Subunits (1):
- SLC29A1 (solute carrier family 29 member 1 (Augustine blood group)): Equilibrative nucleoside transporter 1

Complex: SLC29A1 homooligomer
The existence of protein-protein interactions between human ENT1(SLC29A1) and ENT2 (SLC29A2 ) proteins in human cells and the formation of hetero- and homo-oligomers at the plasma membrane and the submembrane region.
Functions: nucleoside transmembrane transporter activity; purine nucleoside transmembrane transporter activity; pyrimidine- and adenosine-specific:sodium symporter activity; nucleoside transport; nucleoside transmembrane transport
Drugs: Dipyridamole inhibits of nucleoside uptake in PK15 cells stably transfected with hENT1 (human SLC29A1) (PMID: 14634039).
